Thiosemicarbazones
organism not stated, Comparative Toxicogenomics Database, MeSH D013882

Thiosemicarbazones results in decreased activity of protein:
- TOP2A (PMID 23829568)
